MNXR206311: reaction in the MetaNetX namespace

Reaction: R total 2 position + 1-Heptadecanoylglycerophosphoethanolamine (C17:0 Pe) = 1,2-distearoylphosphatidylethanolamine + H2O
Not balanced or not checked.
Compounds:
- R total 2 position (MNXM1563867; vmhM:Rtotal2), CO2*, charge -1, SMILES [*]C(=O)[O-]
- 1-Heptadecanoylglycerophosphoethanolamine (C17:0 Pe) (MNXM744824; biggM:pe17_hs), C22H46NO7P, charge 0, SMILES CCCCCCCCCCCCCCCCC(=O)OCC(O)COP(=O)(O)OCCN
- 1,2-distearoylphosphatidylethanolamine (MNXM733922; chebi:47764), C41H82NO8P, charge 0, SMILES CCCCCCCCCCCCCCCCCC(=O)OCC(COP(=O)(O)OCCN)OC(=O)CCCCCCCCCCCCCCCCC
- H2O (WATER; mnx:WATER), H2O, charge 0, SMILES [H]O[H]

The same reaction in each source database:
- VMH PEDH17_HSPLA2: Water + phosphatidylethanolamine => h + R total 2 position + 1-Heptadecanoylglycerophosphoethanolamine (C17:0 Pe)
